# VARS1
Organism: Homo sapiens
Identifier: P26640
Protein name: Valine--tRNA ligase

Regulation collected from pathway and interaction resources:
1. MYC (Myc proto-oncogene protein) regulates transcription of VARS1 [ENCODE-proximal, HTRIdb; PMID 18414489]
2. QRICH1 (Transcriptional regulator QRICH1) induces transcription of VARS1 [SIGNOR; PMID 33384352]
3. Binding partners, no direction known: EEF1A2 [HINT, IntAct, SPIKE; PMID 17353931, 33961781, 17145710]; EEF1D [HPRD, SPIKE; PMID 8294461, 16189514]

Intercellular roles and location: intracellular